Reaction: Peptide (MNXM1104003) + Val-Val-Thr (MNXM169405) = Dynorphin B (1-13) (MNXM164753) + H2O (WATER)
Not balanced or not checked.

The same reaction in each source database:
- SABIO-RK: H2O + Dynorphin B (1-13) = Peptide + Val-Val-Thr

Names: endothelin-converting enzyme 1
EC numbers: 3.4.24.71 (endothelin-converting enzyme 1)
Source identifiers: SABIO-RK 12684
MetaNetX MNXR131443
